EC 6.3.5.11: cobyrinate a,c-diamide synthase (BRENDA)
Reaction: 2 ATP + cobyrinate + 2 L-glutamine + 2 H2O = 2 ADP + 2 phosphate + cobyrinate a,c-diamide + 2 L-glutamate
Class: Ligases > Forming carbon-nitrogen bonds > Carbon-nitrogen ligases with glutamine as amido-N-donor
Synonyms: CbiA, CobB
BRENDA pathways: vitamin B12 metabolism
KEGG pathways: Porphyrin metabolism
MetaCyc pathways: cob(II)yrinate a,c-diamide biosynthesis I (early cobalt insertion); cob(II)yrinate a,c-diamide biosynthesis II (late cobalt incorporation)

Protein in Salmonella enterica subsp. enterica serovar Typhimurium: cbiA (P29946) [Galperin 2000]; LT2 [Fresquet 2004]
Reaction and mechanism in Salmonella enterica subsp. enterica serovar Typhimurium: 2 ATP + cobyrinate + 2 L-glutamine + 2 H2O = 2 ADP + 2 phosphate + cobyrinate a,c-diamide + 2 L-glutamate (catalytic mechanism in which CbiA catalyzes the amidation of the c-carboxylate, and then the intermediate is released into solution and binds to the same catalytic site for the amidation of the a-carboxylate) [Fresquet 2004]
Substrates and products in Salmonella enterica subsp. enterica serovar Typhimurium: enzyme catalyzes ATP-dependent formation of the amide group using the ammonia nitrogen produced by the glutaminase domains. The reaction proceeds through a phosphoacyl intermediate, which is then subjected to the nucleophilic attack of the amino nitrogen, which leads to the formation of the amide bond and liberation of phosphate. Enzyme belongs to a family of ATP-dependent enzymes that also includes dethiobiotin synthetase and cobyric acid synthase CobQ. This enzyme family is also related to the MinD family of ATPases involved in regulation of cell division in bacteria and archaea. CobB and CobQ also contain unusual Triad family class I glutamine amidotransferase domains with conserved Cys and His residues, but lacking the Glu residue of the catalytic triad [Galperin 2000]; 2 ATP + cobyrinate + 2 ammonia + 2 H2O -> 2 ADP + 2 phosphate + cobyrinate a,c-diamide [Fresquet 2004]; 2 ATP + cobyrinate + 2 L-glutamine + 2 H2O -> 2 ADP + 2 phosphate + cobyrinate a,c-diamide + 2 L-glutamate (product: the hydrolysis of glutamine and the synthesis of the cobyrinic acid a,c-diamide product are uncoupled. CbiA catalyzes the sequential amidation of the c- and a-carboxylate groups of cobyrinic acid via the formation of a phosphorylated intermediate. CbiA catalyzes the amidation of the c-carboxylate, and then the intermediate is released into solution and binds to the same catalytic site for the amidation of the a-carboxylate) [Fresquet 2004]; CbiA is able to hydrolyze glutamine in the absence of the other two substrates. The addition of ATP alone decreases the Km for glutamine by a factor of 2. Cobyrinic acid enhances the kcat for the hydrolysis of glutamine about 2fold and decreases the Km for glutamine by 20fold. The decrease in the Km for glutamine is about 200fold when both ATP and cobyrinic acid are present in the assay solution. There is no change in the Km for glutamine when ADP is added with cobyrinic acid [Fresquet 2004]
KM in Salmonella enterica subsp. enterica serovar Typhimurium: 0.00074 mM for cobyrinate (pH 7.7, 30°C) [Fresquet 2004]; 0.0027 mM for ATP (pH 7.7, 30°C) [Fresquet 2004]; 0.053 mM for L-glutamine (pH 7.7, 30°C) [Fresquet 2004]; 26.2 mM for ammonia (pH 7.7, 30°C) [Fresquet 2004]
kcat in Salmonella enterica subsp. enterica serovar Typhimurium: 0.13 s-1 for ATP (pH 7.7, 30°C) [Fresquet 2004]; 0.16 s-1 for L-glutamine (pH 7.7, 30°C) [Fresquet 2004]; 0.16 s-1 for cobyrinate (pH 7.7, 30°C) [Fresquet 2004]; 0.18 s-1 for ammonia (pH 7.7, 30°C) [Fresquet 2004]
kcat/KM in Salmonella enterica subsp. enterica serovar Typhimurium: 3.04 mM-1 s-1 for L-glutamine (pH 7.7, 30°C) [Fresquet 2004]; 6.9 mM-1 s-1 for ammonia (pH 7.7, 30°C) [Fresquet 2004]; 48.2 mM-1 s-1 for ATP (pH 7.7, 30°C) [Fresquet 2004]; 216 mM-1 s-1 for cobyrinate (pH 7.7, 30°C) [Fresquet 2004]
Variants in Salmonella enterica subsp. enterica serovar Typhimurium: D45N (below 0.02% of the amidation activity of wild-type, no change in the order of amidation) [Fresquet 2004]; D48N (0.2% of the amidation activity of wild-type, no change in the order of amidation) [Fresquet 2004]; D97N (32.4% of the amidation activity of wild-type, no change in the order of amidation) [Fresquet 2004]; E90Q (below 0.02% of the amidation activity of wild-type, no change in the order of amidation) [Fresquet 2004]; L47A (10.6% of the amidation activity of wild-type, specific decrease in the affinity of the enzyme for the c-monoamide intermediate) [Fresquet 2004]; Y46A (3.8% of the amidation activity of wild-type, specific decrease in the affinity of the enzyme for the c-monoamide intermediate) [Fresquet 2004]
Subunits in Salmonella enterica subsp. enterica serovar Typhimurium: monomer (1 * 50039, calculated, x * 50000, SDS-PAGE) [Fresquet 2004]
Molecular weight in Salmonella enterica subsp. enterica serovar Typhimurium: 50000 Da (1 * 50039, calculated, x * 50000, SDS-PAGE) [Fresquet 2004]; 50039 Da (1 * 50039, calculated, x * 50000, SDS-PAGE) [Fresquet 2004]; 53000 Da (gel filtration) [Fresquet 2004]
pH optimum in Salmonella enterica subsp. enterica serovar Typhimurium: 6.8-8 [Fresquet 2004]
Cloning in Salmonella enterica subsp. enterica serovar Typhimurium: expression in Escherichia coli [Fresquet 2004]
Names used in Salmonella enterica subsp. enterica serovar Typhimurium: CbiA [Fresquet 2004]

Protein in Pseudomonas denitrificans (nom. rej.): studied in [Debussche 1990]; cobB (P21632) [Galperin 2000]
Substrates and products in Pseudomonas denitrificans (nom. rej.): 2 ATP + (aq)2cobyrinate + 2 L-glutamine + 2 H2O -> 2 ADP + 2 phosphate + (aq)2cobyrinate a,c-diamide + 2 L-glutamate (76% of the initial velocity with cobyrinate) [Debussche 1990]; 2 ATP + (CN,aq)cobyrinate + 2 L-glutamine + 2 H2O -> 2 ADP + 2 phosphate + (CN,aq)cobyrinate a,c-diamide + 2 L-glutamate [Debussche 1990]; 2 ATP + cobyrinate + 2 ammonia + 2 H2O -> 2 ADP + 2 phosphate + cobyrinate a,c-diamide [Debussche 1990]; 2 ATP + cobyrinate + 2 L-glutamine + 2 H2O -> 2 ADP + 2 phosphate + cobyrinate a,c-diamide + 2 L-glutamate [Debussche 1990]; 2 ATP + cobyrinate g-monoamide + L-glutamine + 2 H2O -> 2 ADP + phosphate + cobyrinate c,g-diamide + L-glutamate (145% of the initial velocity with cobyrinate; product: product is 83% cobyrinate c,g-diamide, 17% cobyrinate a,c,g-triamide) [Debussche 1990]; 2 ATP + hydrogenobyrinate + 2 L-glutamine + 2 H2O -> 2 ADP + 2 phosphate + hydrogenobyrinate a,c-diamide + 2 L-glutamate [Debussche 1990]; ATP + (CN,aq)cobyrinate c-monoamide + L-glutamine + H2O -> ADP + phosphate + (CN,aq)cobyrinate a,c-diamide + L-glutamate [Debussche 1990]; ATP + cobyrinate a-monoamide + L-glutamine + H2O -> ADP + phosphate + cobyrinate a,c-diamide + L-glutamate (81% of the initial velocity with cobyrinate; product: product is 100% cobyrinate a,c-diamide) [Debussche 1990]; ATP + cobyrinate c-monoamide + L-glutamine + H2O -> ADP + phosphate + cobyrinate a,c-diamide + L-glutamate (19% of the initial velocity with cobyrinate; product: product is 100% cobyrinate a,c-diamide) [Debussche 1990]; ATP + hydrogenobyrinate c-monoamide + L-glutamine + H2O -> ADP + phosphate + hydrogenobyrinate a,c-diamide + L-glutamate (19% of the initial velocity with cobyrinate) [Debussche 1990]; no further amidation of cobyrinate a,c-diamide and cobyrinate a,c, g-triamide [Debussche 1990]; enzyme catalyzes ATP-dependent formation of the amide group using the ammonia nitrogen produced by the glutaminase domains. The reaction proceeds through a phosphoacyl intermediate, which is then subjected to the nucleophilic attack of the amino nitrogen, which leads to the formation of the amide bond and liberation of phosphate. Enzyme belongs to a family of ATP-dependent enzymes that also includes dethiobiotin synthetase and cobyric acid synthase CobQ. This enzyme family is also related to the MinD family of ATPases involved in regulation of cell division in bacteria and archaea. CobB and CobQ also contain unusual Triad family class I glutamine amidotransferase domains with conserved Cys and His residues, but lacking the Glu residue of the catalytic triad [Galperin 2000]
Inhibitors (-) in Pseudomonas denitrificans (nom. rej.): (aq)2cobyrinate (substrate inhibition above 0.3 mM) [Debussche 1990]
KM in Pseudomonas denitrificans (nom. rej.): 0.00021 mM for hydrogenobyrinate c-monoamide (pH 7.6, 30°C) [Debussche 1990]; 0.00041 mM for Hydrogenobyrinate (pH 7.6, 30°C) [Debussche 1990]; 0.0203 mM for L-glutamine (pH 7.6, 30°C) [Debussche 1990]; 0.071 mM for (CN,aq)cobyrinate c-monoamide (pH 7.6, 30°C) [Debussche 1990]; 0.16 mM for (CN,aq)cobyrinate (pH 7.6, 30°C) [Debussche 1990]; 0.25 mM for (aq)2cobyrinate (or above, pH 7.6, 30°C) [Debussche 1990]; 12 mM for ammonia (pH 7.6, 30°C) [Debussche 1990]
Specific activity in Pseudomonas denitrificans (nom. rej.): 1320 µmol/min/mg (pH 7.6, 30°C) [Debussche 1990]
Subunits in Pseudomonas denitrificans (nom. rej.): dimer (2 * 46000, SDS-PAGE) [Debussche 1990]
Molecular weight in Pseudomonas denitrificans (nom. rej.): 46000 Da (2 * 46000, SDS-PAGE) [Debussche 1990]; 86000 Da (gel fitlration) [Debussche 1990]
pH optimum in Pseudomonas denitrificans (nom. rej.): 7.3 (broad) [Debussche 1990]
Purification in Pseudomonas denitrificans (nom. rej.): from recombinant Pseudomonas denitrificans [Debussche 1990]

Protein in Salmonella enterica: studied in [Roessner 2005]
Function in Salmonella enterica: physiological function (co-expression of the cobA gene from Propionibacterium freudenreichii and the cbiA, -C, -D, -E, -T, -F, -G, -H, -J, -K, -L, and -P genes from Salmonella enterica serovar typhimurium in Escherichia coli result in the production of cobyrinic acid a,c-diamide. Strains that have neither cbiP nor cbiA synthesized 1-desmethylcobyrinic acid even in the presence of cbiD, suggesting that CbiA and CbiP are necessary for CbiD activity) [Roessner 2005]
Variants in Salmonella enterica: co-expression of the cobA gene from Propionibacterium freudenreichii and the cbiA, -C, -D, -E, -T, -F, -G, -H, -J, -K, -L, and -P genes from Salmonella enterica serovar typhimurium in Escherichia coli result in the production of cobyrinic acid a,c-diamide. Strains that have neither cbiP nor cbiA synthesized 1-desmethylcobyrinic acid even in the presence of cbiD, suggesting that CbiA and CbiP are necessary for CbiD activity [Roessner 2005]
Application in Salmonella enterica: synthesis (co-expression of the cobA gene from Propionibacterium freudenreichii and the cbiA, -C, -D, -E, -T, -F, -G, -H, -J, -K, -L, and -P genes from Salmonella enterica serovar typhimurium in Escherichia coli result in the production of cobyrinic acid a,c-diamide. Strains that have neither cbiP nor cbiA synthesized 1-desmethylcobyrinic acid even in the presence of cbiD, suggesting that CbiA and CbiP are necessary for CbiD activity) [Roessner 2005]
Names used in Salmonella enterica: CbiA [Roessner 2005]

Protein in Priestia megaterium: studied in [Raux 1998]
Variants in Priestia megaterium: when the Bacillus megaterium cob operon is cloned into a plasmid and transformed into an Escherichia coli strain containing the Salmonella typhimurium cbiP, it confers upon the host strain the ability to make the cobyric acid de no.o. However, cobyric acid synthesis is observed only when the strain is grown anaerobically [Raux 1998]
Cloning in Priestia megaterium: expression in Escherichia coli [Raux 1998]
Names used in Priestia megaterium: CobB [Raux 1998]

References:
[Debussche 1990] Debussche, L.; Thibaut, D.; Cameron, B.; Crouzet, J.; Blanche, F. Purification and characterization of cobyrinic acid a,c-diamide synthase from Pseudomonas denitrificans (1990), J. Bacteriol., 172, 6239-6244.
[Galperin 2000] Galperin, M.Y.; Grishin, N.V. The synthetase domains of cobalamin biosynthesis amidotransferases cobB and cobQ belong to a new family of ATP-dependent amidoligases, related to dethiobiotin synthetase (2000), Proteins, 41, 238-247.
[Fresquet 2004] Fresquet, V.; Williams, L.; Raushel, F.M. Mechanism of cobyrinic acid a,c-diamide synthetase from Salmonella typhimurium LT2 (2004), Biochemistry, 43, 10619-10627.
[Raux 1998] Raux, E.; Lanois, A.; Rambach, A.; Warren, M.J.; Thermes, C. Cobalamin (vitamin B12) biosynthesis: functional characterization of the Bacillus megaterium cbi genes required to convert uroporphyrinogen III into cobyrinic acid a,c-diamide (1998), Biochem. J., 335 (Pt 1), 167-173.
[Roessner 2005] Roessner, C.A.; Williams, H.J.; Scott, A.I. Genetically engineered production of 1-desmethylcobyrinic acid, 1-desmethylcobyrinic acid a,c-diamide, and cobyrinic acid a,c-diamide in Escherichia coli implies a role for CbiD in C-1 methylation in the anaerobic pathway to cobalamin (2005), J. Biol. Chem., 280, 16748-16753.